Kim2021 - Development of a Genome-Scale Metabolic Model and Phenome Analysis of the Probiotic Escherichia coli Strain Nissle 1917 (BioModels BIOMD0000001062): Lipoic acid metabolism
Organism: Escherichia coli
1 reaction and 1 gene.
The model assigns no subsystems; reactions are grouped by the KEGG pathway of their KEGG reaction, so a group may be only a fragment of its pathway.

reaction | equation | compartment | EC | gene rule | PMID
LIPATPT: Lipoate-ATP adenylate transferase | ATP + Lipoate => Lipoyl-AMP + Diphosphate | cytosol | 6.3.1.20, 2.7.7.63 | lplA | -